MNXR106551: Asparagine synthetase

Reaction: L-asparagine + H(+) + ADP + phosphate = L-aspartate + ATP + NH4(+)
Mass and charge balanced.
Compounds:
- L-asparagine (MNXM1107821; chebi:58048), C4H8N2O3, charge 0, SMILES NC(=O)C[C@H]([NH3+])C(=O)[O-]
- H(+) (MNXM1; mnx:PROTON), H, charge 1, SMILES [H+]
- ADP (MNXM40333; chebi:456216), C10H12N5O10P2, charge -3, SMILES NC1=NC=NC2=C1N=CN2[C@@H]1O[C@H](COP(=O)([O-])OP(=O)([O-])[O-])[C@@H](O)[C@H]1O
- phosphate (MNXM9; chebi:43474), HO4P, charge -2, SMILES [H]OP(=O)([O-])[O-]
- L-aspartate (MNXM1364497; chebi:29991), C4H6NO4, charge -1, SMILES [NH3+][C@@H](CC(=O)[O-])C(=O)[O-]
- ATP (MNXM3; chebi:30616), C10H12N5O13P3, charge -4, SMILES NC1=NC=NC2=C1N=CN2[C@@H]1O[C@H](COP(=O)([O-])OP(=O)([O-])OP(=O)([O-])[O-])[C@@H](O)[C@H]1O
- NH4(+) (MNXM729302; chebi:28938), H4N, charge 1, SMILES [H][N+]([H])([H])[H]
EC numbers: 6.3.1.4 (aspartate--ammonia ligase (ADP-forming))

The same reaction in each source database:
- BiGG ASNS3 (Asparagine synthetase): ADP C10H12N5O10P2 + L-Asparagine + Phosphate = L-Aspartate + ATP C10H12N5O13P3 + Ammonia
- KEGG R00482 (L-aspartate:ammonia ligase (ADP-forming)): ATP + L-Aspartate + Ammonia <=> ADP + Orthophosphate + L-Asparagine
- MetaCyc 6.3.1.4-RXN: ammonium + L-aspartate + ATP => H+ + phosphate + L-asparagine + ADP
- Rhea 14197: L-aspartate + NH4(+) + ATP = L-asparagine + ADP + phosphate + H(+)
- ModelSEED rxn00339 (L-Aspartate:ammonia ligase (ADP-forming); L-aspartate:ammonia ligase (ADP-forming); R00482; asparagine synthetase (ADP-forming); asparagine synthetase (adenosine diphosphate-forming); aspartate-ammonia ligase (ADP-forming)): ATP + NH3 + L-Aspartate = ADP + Phosphate + H+ + L-Asparagine
- ModelSEED rxn44379: ATP + L-Aspartate + NH4+ = ADP + Phosphate + H+ + L-Asparagine
- VMH ASPNH4L: Ammonium + ATP + L-aspartate => h + ADP + hydrogenphosphate + L-asparagine
- VMH ASPNH4Li: Ammonium + ATP + L-aspartate => h + ADP + hydrogenphosphate + L-asparagine
